Pathway figure: Schematic diagram of TBC1D25 regulates cardiac remodeling
Paper: TBC1D25 Regulates Cardiac Remodeling Through TAK1 Signaling Pathway. Sen Guo, et al. Int J Biol Sci. 2020;16(8):1335-1348. PMC7085222, Figure 8
Candidate Homo sapiens genes, from OCR of the figure and alias matching: TBC1D25, CDK9, MAPK8, MAPK9, MAPK10, MAPK14, MAPK11, MAPK13, MAPK12

Caption: The schematic diagram of TBC1D25 regulates cardiac remodeling. TBC1D25 regulates cardiac remodeling by inhibiting TAK1-JNK/p38 signaling pathway. TAC, transverse aortic constriction; Ang II, Angiotensin II.
